GINS2: pathway-derived functional interactions
Reactome functional interaction network. Organism: Homo sapiens.

GINS2 is functionally linked, without direction, to [same complex, shared input] CDC45, GINS1, GINS3, GINS4, MCM2, MCM3, MCM4, MCM5, MCM6, MCM7.